EC 1.1.3 (BRENDA)
MetaCyc pathways: 4-hydroxyindole-3-carbonyl nitrile biosynthesis; 4-nitrotoluene degradation I; alkane oxidation; arabidopyrone biosynthesis; furfural degradation; kanamycin biosynthesis; paromomycin biosynthesis; protective electron sinks in the thylakoid membrane (PSII to PTOX); succinate to plastoquinol oxidase